3-Dehydrocarnitine (cpd01715) in ModelSEED biochemistry

formula C7H13NO3, charge 0, mass 159.0; SMILES C[N+](C)(C)CC(=O)CC(=O)[O-]; InChIKey YNOWULSFLVIUDH-UHFFFAOYSA-N

Synonyms: 3-Carboxy-N,N,N-trimethyl-2-oxo-1-propanaminium; 3-de-H-carnitine; 3-oxo-4-(trimethylammonio)butanoate; 3-oxo-4-(trimethylazaniumyl)butanoate

KEGG C02636; MetaCyc 3-DE-H-CARNITINE; ChEBI 57885

Formed in:
- NAD + D-Carnitine <=> NADH + H+ + 3-Dehydrocarnitine (rxn01407, EC 1.1.1.254)
- NAD + Carnitine <=> NADH + H+ + 3-Dehydrocarnitine (rxn01725, EC 1.1.1.108)
- NAD + Carnitine <=> NADH + H+ + 3-Dehydrocarnitine (rxn39337)
Consumed in:
- H+ + 3-Dehydrocarnitine => CO2 + trimethylaminoacetone (rxn24120)
- Acetyl-CoA + 3-Dehydrocarnitine <=> Acetate + 3-dehydrocarnityl-CoA (rxn52144)
- Acetyl-CoA + 3-Dehydrocarnitine <=> Acetoacetate + N,N,N-trimethylglycyl-CoA (rxn52392)